# teichoic acid glycerol-phosphate primase
EC 2.7.8.44
Class: Transferases > Transferring phosphorus-containing groups > Transferases for other substituted phosphate groups
Systematic name: CDP-glycerol:N-acetyl-beta-D-mannosaminyl-(1->4)-N-acetyl-alpha-D-glucosaminyl-diphospho-ditrans,octacis-undecaprenol glycerophosphotransferase
Also called: Tag primase; CDP-glycerol:glycerophosphate glycerophosphotransferase; tagB (gene name); tarB (gene name)

## Reaction
- CDP-glycerol + N-acetyl-beta-D-mannosaminyl-(1->4)-N-acetyl-alpha-D-glucosaminyl-diphospho-ditrans,octacis-undecaprenol = CDP + 4-O-[(2R)-1-glycerophospho]-N-acetyl-beta-D-mannosaminyl-(1->4)-N-acetyl-alpha-D-glucosaminyl-diphospho-ditrans,octacis-undecaprenol

## Reactions in KEGG
- CDP-glycerol + N-Acetyl-beta-D-mannosaminyl-1,4-N-acetyl-D-glucosaminyldiphosphoundecaprenol <=> CMP + 4-O-[(2R)-1-Glycerophospho]-N-acetyl-beta-D-mannosaminyl-(1->4)-N-acetyl-alpha-D-glucosaminyl-diphospho-ditrans,octacis-undecaprenol (R11558)
- CDP-glycerol + N-Acetyl-beta-D-mannosaminyl-(1->4)-N-acetyl-alpha-D-glucosaminyl-diphospho-ditrans,octacis-undecaprenol <=> CMP + 4-O-[(2R)-1-Glycerophospho]-N-acetyl-beta-D-mannosaminyl-(1->4)-N-acetyl-alpha-D-glucosaminyl-diphospho-ditrans,octacis-undecaprenol (R12860)

## Substrates
- CDP-glycerol; N-acetyl-beta-D-mannosaminyl-(1->4)-N-acetyl-alpha-D-glucosaminyl-diphospho-ditrans,octacis-undecaprenol

## Products
- CDP; 4-O-[(2R)-1-glycerophospho]-N-acetyl-beta-D-mannosaminyl-(1->4)-N-acetyl-alpha-D-glucosaminyl-diphospho-ditrans,octacis-undecaprenol

## Pathways
- Teichoic acid biosynthesis (map00552)

## Comment
- Involved in the biosynthesis of teichoic acid linkage units in bacterial cell walls. This enzyme adds the first glycerol unit to the disaccharide linker of the teichoic acid.

## Orthologs
- teichoic acid glycerol-phosphate primase (tagB, tarB, K21285)

## History
- EC 2.7.8.44 created 2016

## References
- Bhavsar AP et al. The TagB protein in Bacillus subtilis 168 is an intracellular peripheral membrane protein that can incorporate glycerol phosphate onto a membrane-bound acceptor in vitro. J Biol Chem 280:36691-700 (2005) PMID:16150696
- Ginsberg C et al. In vitro reconstitution of two essential steps in wall teichoic acid biosynthesis. ACS Chem Biol 1:25-8 (2006) PMID:17163636
- Brown S et al. A revised pathway proposed for Staphylococcus aureus wall teichoic acid biosynthesis based on in vitro reconstitution of the intracellular steps. Chem Biol 15:12-21 (2008) PMID:18215769
